Olfr908 (MGI:MGI:3030742)
GO-CAM causal activity model. Organism: Mus musculus.

Annotated activities:
- Olfr908 acts causally upstream of or within sensory perception of smell [sequence alignment: PMID 14611657]
- Olfr908 acts causally upstream of or within G protein-coupled receptor signaling pathway [sequence alignment: PMID 14611657]
- Olfr908 has olfactory receptor activity [sequence alignment: PMID 14611657]
Other statements:
- Olfr908 (located in membrane) [sequence alignment: PMID 14611657]